1-deoxy-D-xylulose 5-phosphate biosynthesis in Shouchella clausii (strain KSM-K16) (Alkalihalobacillus clausii)

Class: Metabolic intermediate biosynthesis

Sub-pathway: 1-deoxy-D-xylulose 5-phosphate from D-glyceraldehyde 3-phosphate and pyruvate
Step 1 of 1: 1-deoxy-D-xylulose-5-phosphate synthase, gene dxs (ABC2462), UniProt Q5WF63, EC 2.2.1.7
  D-glyceraldehyde 3-phosphate + pyruvate + H(+) = 1-deoxy-D-xylulose 5-phosphate + CO2 [RHEA:12605]
  Cofactors: Mg(2+), thiamine diphosphate
  Evidence for the pathway: by sequence model
